NCK1 (NCK adaptor protein 1)
Signalling relations curated in SPIKE. Organism: Homo sapiens.

Upstream: ABL1 regulates (effect not stated) NCK1 by phosphorylation [Miyoshi-Akiyama 2001, PMID 11494134] [Colicelli 2010, PMID 20841568]
Downstream: NCK1 activates (+) PAK1 by physical interaction [Galisteo 1996, PMID 8798379]
Interacts with: RIMS2 [PMID 17474147]; OXT [PMID 17474147]; P2RX7 [PMID 17474147]; SNX17 [PMID 17474147]; URB1 [PMID 17474147]; BRD4 [PMID 17474147]; SLC23A1 [PMID 17474147]; CDC27 [PMID 17474147]; MYLK [PMID 17474147]; SHROOM2 [PMID 17474147]; ADAM15 [PMID 16374509]; NOTCH3 [PMID 17474147]; RP1L1 [PMID 17474147]; NPHS1 (Y2H) [PMID 16525419, 17145710]; SOS1 (Y2H) [PMID 17145710, 17474147]; SOS2 [PMID 17474147]; SP1 [PMID 17474147]; HNRNPR [PMID 17474147]; NKX2-1 [PMID 17474147]; PDGFRB (IP) [PMID 16189514]; SF3B4 [PMID 17474147]; FOXH1 [PMID 17474147]; BLNK (IP) [PMID 9697839, 16189514]; AGER [PMID 17474147]; NCKAP5 [PMID 17474147]
Interacts with: FASLG [PMID 19807924]; KIF13A [PMID 17474147]; PAX7 [PMID 17474147]; PAX3 [PMID 17474147]; CAV2 (IP) [PMID 16189514]; PAK2 [PMID 16374509]; PAK1 [PMID 9755165, 10805734]; GHR [PMID 17474147]; NELFB [PMID 17474147]; LRRC3 [PMID 17474147]; BAZ2A [PMID 17474147]; GNS [PMID 17474147]; EFS [PMID 17474147]; NR5A1 [PMID 17474147]; SLC22A3 [PMID 17474147]; CYP4F2 [PMID 17474147]; SLC6A2 [PMID 17474147]; DLX4 [PMID 17474147]; DLGAP4 [PMID 17474147]; ASB16 [PMID 17474147]; DROSHA [PMID 17474147]; NPHP3 [PMID 17474147]; SUV39H2 [PMID 17474147]; RAPGEF1 [PMID 17474147]; SASH1 [PMID 17474147]
Interacts with: BICRA [PMID 17474147]; EPX [PMID 17474147]; CBLB (IP) [PMID 16189514]; PARD3 [PMID 17474147]; KMT2B [PMID 17474147]; KDR (IP) [PMID 16966330]; ABL1 [PMID 7926767, 11494134, 17474147, 20841568]; SYNJ2 [PMID 17474147]; SYNJ1 [PMID 16137687]; WASL [PMID 17474147]; TRIM39 [PMID 17474147]; CKAP5 [PMID 17474147]; MAP4K3 [PMID 17474147]; ARHGEF11 [PMID 17474147]; SELENON [PMID 17474147]; CD3E [PMID 12110186]; IL3RA [PMID 17474147]; SLC24A1 [PMID 17474147]; RHOU [PMID 15556869]; EIF2B2 (IP) [PMID 16189514]; PRX [PMID 17474147]; PDIA2 [PMID 17474147]; TPSB2 [PMID 17474147]; DOCK3 [PMID 17474147]; BRPF3 [PMID 17474147]
Interacts with: AFF2 [PMID 17474147]; MAP4K1 [PMID 11279207, 17474147]; EPO [PMID 17474147]; FYN (IP) [PMID 16966330]; ELK3 [PMID 17474147]; ERBB3 [PMID 16273093]; DAG1 [PMID 17474147]; ABCG5 [PMID 17474147]; FLNB [PMID 17474147]; JAK2 [PMID 17474147]; NPVF [PMID 17474147]; MAP4 [PMID 17474147]; GABBR1 [PMID 17474147]; ASAP2 [PMID 17474147]; ABI1 (Y2H) [PMID 11418237, 17145710]; ECT2 [PMID 17474147]; DOK2 (IP) [PMID 16189514]; MTTP [PMID 17474147]; PIK3C2B [PMID 17474147]; PIK3CD [PMID 17474147]; RYR1 [PMID 17474147]; RRAS [PMID 17474147]; ASXL1 [PMID 17474147]; CSNK1G2 (IP) [PMID 16189514]; ID4 [PMID 17474147]
Interacts with: ANK2 [PMID 17474147]; GPR45 [PMID 17474147]; CSDE1 [PMID 17474147]; PTPN4 [PMID 17474147]; KAT2B [PMID 17474147]; RASA1 (IP) [PMID 16189514]; RASGRF2 [PMID 17474147]; RAC1 (IP) [PMID 16189514]; RAG1 [PMID 17474147]; MOK [PMID 17474147]; DLGAP1 [PMID 17474147]; ISG20L2 [PMID 17474147]; CNTFR [PMID 17474147]; MEPE [PMID 17474147]; RPL13 [PMID 17474147]; DLGAP3 [PMID 17474147]; SNX3 [PMID 17474147]; PHACTR2 [PMID 17474147]; DTNBP1 [PMID 17474147]; DAP3 [PMID 17474147]; ASAP1 [PMID 17474147]; SEMA7A [PMID 17474147]; MAP4K5 [PMID 17474147]; EPS15 [PMID 17474147]; CNTNAP1 [PMID 17474147]
Interacts with: ERBIN [PMID 17474147]; GSTZ1 [PMID 17474147]; LCP2 (IP) [PMID 9846482, 15668918, 16189514]; AKAP6 [PMID 17474147]; CCR10 [PMID 17474147]; ATP2A3 [PMID 17474147]; HOXC8 [PMID 17474147]; WIPF1 (IP) [PMID 12620186, 16189514]; WAS (IP) [PMID 7565724, 16189514]; PNMA2 [PMID 17474147]; TGOLN2 [PMID 17474147]; POLR1B [PMID 17474147]; SCARF2 [PMID 17474147]; DLGAP2 [PMID 17474147]; C6 [PMID 17474147]; CDK5R1 [PMID 17474147]; AIRE [PMID 17474147]; CHAF1A [PMID 17474147]; CBL [PMID 7517397]; KIFC2 [PMID 17474147]; VPS13A [PMID 17474147]; RIMS1 [PMID 17474147]; TPX2 [PMID 17474147]; SHANK2 [PMID 17474147]; ACAP1 [PMID 17474147]
Interacts with: NXPH3 [PMID 17474147]; PRICKLE3 [PMID 17474147]; TNIK [PMID 17474147]; SPEN [PMID 17474147]; DUSP15 [PMID 17474147]; RIN3 [PMID 17474147]; TGDS [PMID 17474147]; TNK2 (IP) [PMID 16189514]; RPP38 [PMID 17474147]; SNX7 [PMID 17474147]; FANCA [PMID 17474147]; MYLK3 [PMID 17474147]; DOCK1 [PMID 17474147]; SNX12 [PMID 17474147]; SNX8 [PMID 17474147]; DNM1 (Y2H) [PMID 10206341, 17145710]; MED14 [PMID 17474147]; CAST [PMID 17474147]; F2RL2 [PMID 17474147]; TBK1 (IP) [PMID 16189514]; FYB1 [PMID 17474147]; CCKBR [PMID 17474147]; FXR2 (IP) [PMID 16713569]; NEK8 [PMID 17474147]; TLR9 [PMID 17474147]
Interacts with: GAD1 [PMID 17474147]; FAM110A [PMID 17474147]; CSMD2 [PMID 17474147]; ABL2 [PMID 17474147]; NFASC [PMID 17474147]; SHANK3 [PMID 17474147]; AKAP2 [PMID 17474147]; DAB2 [PMID 17474147]; FCGR2C [PMID 17474147]; TRAIP [PMID 17474147]; CELSR2 [PMID 17474147]; EGFR [PMID 1333047, 8662998]; EHMT2 [PMID 17474147]; APOL5 [PMID 17474147]; FLNC [PMID 17474147]; CHRD [PMID 17474147]; BRCA1 [PMID 17474147]; MYRIP [PMID 17474147]; H1-4 [PMID 17474147]; FCGR2B [PMID 17474147]; EIF2S2 (IP) [PMID 16189514]; TMPO [PMID 17474147]; TPSAB1 [PMID 17474147]; CELSR3 [PMID 17474147]; TULP1 [PMID 17474147]